Malonyl-CoA biosynthesis in Saccharomyces cerevisiae (strain ATCC 204508 / S288c) (Baker's yeast)

Class: Lipid metabolism

Sub-pathway: malonyl-CoA from acetyl-CoA
Step 1 of 1: Acetyl-CoA carboxylase, gene ACC1 (YNR016C), UniProt Q00955, EC 6.4.1.2, 6.3.4.14
  hydrogencarbonate + acetyl-CoA + ATP = malonyl-CoA + ADP + phosphate + H(+) [RHEA:11308] PMID:12663926, PMID:15079078
  N(6)-biotinyl-L-lysyl-[protein] + hydrogencarbonate + ATP = N(6)-carboxybiotinyl-L-lysyl-[protein] + ADP + phosphate + H(+) [RHEA:13501]
  Cofactors: biotin, Mn(2+)
  Regulation: By phosphorylation. The catalytic activity is inhibited by soraphen A, a polyketide isolated from the myxobacterium Sorangium cellulosum and a potent inhibitor of fungal growth.
  Location: Cytoplasm. Endoplasmic reticulum membrane; Peripheral membrane protein; Cytoplasmic side
  Function: Carries out three functions: biotin carboxyl carrier protein, biotin carboxylase and carboxyltransferase. Involved in the synthesis of very-long-chain fatty acid synthesis which is required to maintain a functional nuclear envelope. Required for acylation and vacuolar membrane association of VAC8 which is necessary to maintain a normal morphology of the vacuole.
Step 1 of 1: Acetyl-CoA carboxylase, mitochondrial, gene HFA1 (YMR207C), UniProt P32874, EC 6.4.1.2, 6.3.4.14
  hydrogencarbonate + acetyl-CoA + ATP = malonyl-CoA + ADP + phosphate + H(+) [RHEA:11308] PMID:14761959
  N(6)-biotinyl-L-lysyl-[protein] + hydrogencarbonate + ATP = N(6)-carboxybiotinyl-L-lysyl-[protein] + ADP + phosphate + H(+) [RHEA:13501]
  Cofactors: biotin
  Location: Mitochondrion
  Function: Catalyzes the rate-limiting reaction in the mitochondrial fatty acid synthesis (FAS) type II pathway. Responsible for the production of the mitochondrial malonyl-CoA, used for the biosynthesis of the cofactor lipoic acid. This protein carries three functions: biotin carboxyl carrier protein, biotin carboxylase, and carboxyltransferase.
